itga6a (ZFIN:ZDB-GENE-050309-23)
Organism: Danio rerio
Type: Gene Ontology causal activity model

Annotated activities:
- itga6a acts causally upstream of or within skeletal muscle tissue development [genetic interaction: PMID 23109907]